ModelSEED biochemistry: EC 2.7.99

3 reactions.

Pyrophosphate:microsomal-membrane-protein O-phosphotransferase (rxn06645): PPi + Microsomal-membrane protein <=> Phosphate + H+ + O-Phospho-microsomal-membrane protein. EC 2.7.99.1; KEGG R04312
diphosphate:microsomal-membrane-protein O-phosphotransferase (erroneous) (rxn17730): Triphosphate + Microsomal-membrane-proteins <=> PPi + Phospho-Microsomal-membrane-proteins. EC 2.7.99.1; MetaCyc 2.7.99.1-RXN; also called DiPPT (erroneous); diphosphate-protein phosphotransferase (erroneous); diphosphate:[microsomal-membrane-protein] O-phosphotransferase (erroneous); pyrophosphate:protein phosphotransferase (erroneous); not balanced as written (CPDFORMERROR)
unnamed reaction (rxn48208): Triphosphate + Microsomal-membrane-proteins <=> PPi. EC 2.7.99.1; MetaCyc 2.7.99.1-RXN; not balanced as written (CPDFORMERROR)